Phgdh (MGI:MGI:1355330)
Organism: Mus musculus
Type: Gene Ontology causal activity model

Annotated activities:
- Phgdh acts causally upstream of or within neurogenesis [mutant phenotype: PMID 19114063]
- Phgdh acts causally upstream of or within L-serine metabolic process (occurs in spinal cord) [mutant phenotype: PMID 19114063]
- Phgdh acts causally upstream of or within neural tube development [mutant phenotype: PMID 19114063]
- Phgdh acts causally upstream of or within spinal cord development (results in development of spinal cord) [mutant phenotype: PMID 19114063]
- Phgdh acts causally upstream of or within L-glutamine metabolic process (occurs in spinal cord) [mutant phenotype: PMID 19114063]
- Phgdh acts causally upstream of or within taurine metabolic process (occurs in spinal cord) [mutant phenotype: PMID 19114063]
- Phgdh acts causally upstream of or within neuron projection development (occurs in glial cell) [mutant phenotype: PMID 19114063]
- Phgdh acts causally upstream of or within L-threonine metabolic process (occurs in spinal cord) [mutant phenotype: PMID 19114063]
- Phgdh acts causally upstream of or within G1 to G0 transition [mutant phenotype: PMID 19114063]
- Phgdh acts causally upstream of or within regulation of gene expression [mutant phenotype: PMID 19114063]
- Phgdh acts causally upstream of or within glial cell development (results in development of glial cell) [mutant phenotype: PMID 19114063]
- Phgdh acts causally upstream of or within glycine metabolic process (occurs in spinal cord) [mutant phenotype: PMID 19114063]
- Phgdh has phosphoglycerate dehydrogenase activity [author statement supported by traceable reference: PMID 11567059]